EIF5A hypusination in Halobacterium salinarum (strain ATCC 29341 / DSM 671 / R1)

Class: Protein modification

Member: Probable deoxyhypusine synthase, gene dys (OE_3059F), UniProt B0R5L2, EC 2.5.1.46
  [eIF5A protein]-L-lysine + spermidine = [eIF5A protein]-deoxyhypusine + propane-1,3-diamine [RHEA:33299]
  Cofactors: NAD(+)
  Evidence for the pathway: by sequence model
